(S)-reticuline biosynthesis in Papaver somniferum (Opium poppy)

Class: Alkaloid biosynthesis

Member: S-norcoclaurine synthase 1, gene NCS1, UniProt Q4QTJ2, EC 3.5.99.14
  (4-hydroxyphenyl)acetaldehyde + dopamine = (S)-norcoclaurine + H2O [RHEA:16173] PMID:15925393
  Regulation: Activity doubles within 5 hours of elicitor treatment and continues to increase for at least 80 hours.
  Location: Membrane; Single-pass membrane protein
Member: S-norcoclaurine synthase 2, gene NCS2, UniProt Q4QTJ1, EC 3.5.99.14
  (4-hydroxyphenyl)acetaldehyde + dopamine = (S)-norcoclaurine + H2O [RHEA:16173] PMID:15925393
  Regulation: Activity doubles within 5 hours of elicitor treatment and continues to increase for at least 80 hours.
  Location: Endoplasmic reticulum membrane; Single-pass membrane protein. Vacuole membrane; Single-pass membrane protein
  Function: Involved in the biosynthesis of (S)-coclaurine, the common precursor of all benzylisoquinoline alkaloids such as morphine, sanguinarine, codeine or papaverine. Condenses dopamine and 4-hydroxyphenylacetaldehyde.

Sub-pathway: (S)-reticuline from (S)-norcoclaurine
Step 1 of 4: (RS)-norcoclaurine 6-O-methyltransferase, gene 6OMT, UniProt Q6WUC1, EC 2.1.1.128
  norcoclaurine + S-adenosyl-L-methionine => coclaurine + S-adenosyl-L-homocysteine + H(+) [RHEA:19941] PMID:14675446
  Function: Involved in the biosynthesis of (S)-coclaurine, the common precursor of all benzylisoquinoline alkaloids such as morphine, sanguinarine, codeine or papaverine. Catalyzes the transfer of a methyl group to norcoclaurine to form coclaurine. Methylates (R,S)-norcoclaurine, (R)-norprotosinomenine, (S)-norprotosinomenine and (R,S)-isoorientaline.
  Evidence for the pathway: curator inference
Step 2 of 4: (S)-coclaurine N-methyltransferase, gene CNMT, UniProt Q7XB08, EC 2.1.1.140
  (S)-coclaurine + S-adenosyl-L-methionine = (S)-N-methylcoclaurine + S-adenosyl-L-homocysteine + H(+) [RHEA:17409] PMID:22725256
  Location: Cytoplasm
  Function: Involved in the biosynthesis of benzylisoquinoline alkaloids. N-methyltransferase methylating (S)-coclaurine. 4'-O-methylcoclaurine and norlaudanine can also be used as substrates.
Step 3 of 4: (S)-N-methylcoclaurine 3'-hydroxylase isozyme 1, gene CYP80B3, UniProt Q9SP06, EC 1.14.14.102
  (S)-N-methylcoclaurine + reduced [NADPH--hemoprotein reductase] + O2 = (S)-3'-hydroxy-N-methylcoclaurine + oxidized [NADPH--hemoprotein reductase] + H2O + H(+) [RHEA:16649]
  Cofactors: heme
  Location: Endoplasmic reticulum
Step 4 of 4: 3'-hydroxy-N-methyl-(S)-coclaurine 4'-O-methyltransferase 1, gene 4'OMT1, UniProt Q7XB11, EC 2.1.1.116
  (S)-3'-hydroxy-N-methylcoclaurine + S-adenosyl-L-methionine = (S)-reticuline + S-adenosyl-L-homocysteine + H(+) [RHEA:17789]
  Function: Involved in the biosynthesis of benzylisoquinoline alkaloids. Catalyzes the transfer of the methyl group to the 4'-hydroxyl group of 3'-hydroxy-N-methylcoclaurine to form reticuline. Also involved in the papaverine biosynthesis.
Step 4 of 4: 3'-hydroxy-N-methyl-(S)-coclaurine 4'-O-methyltransferase 2, gene 4'OMT2, UniProt Q7XB10, EC 2.1.1.116
  (S)-3'-hydroxy-N-methylcoclaurine + S-adenosyl-L-methionine = (S)-reticuline + S-adenosyl-L-homocysteine + H(+) [RHEA:17789] PMID:16034588
